# hsa-miR-585-3p

Organism: Homo sapiens
Source: DIANA-TarBase

Experimentally supported targets (14):
- ADAR (adenosine deaminase RNA specific)
- ASPH (aspartate beta-hydroxylase)
- CSNK1G1 (casein kinase 1 gamma 1)
- DIP2B (DIP2 acetate--CoA ligase B (putative))
- DUS1L (dihydrouridine synthase 1 like)
- EGR1 (early growth response 1)
- FBXO7 (F-box protein 7)
- GHITM (growth hormone inducible transmembrane protein)
- LAMB1 (laminin subunit beta 1)
- OPA1 (OPA1 mitochondrial dynamin like GTPase)
- PABPC3 (poly(A) binding protein cytoplasmic 3)
- SETD3 (SET domain containing 3, actin N3(tau)-histidine methyltransferase)
- SHISA5 (shisa family member 5)
- YWHAG (tyrosine 3-monooxygenase/tryptophan 5-monooxygenase activation protein gamma)
